1-propyl-8-(4-sulfophenyl)xanthine
Rattus norvegicus, Comparative Toxicogenomics Database, MeSH C518874

Interactions in context:
- 1-propyl-8-(4-sulfophenyl)xanthine inhibits the reaction [Simvastatin inhibits the reaction [lipopolysaccharide, E coli O55-B5 results in decreased expression of IL10 protein]] (PMID 33774062)
- 1-propyl-8-(4-sulfophenyl)xanthine inhibits the reaction [Simvastatin inhibits the reaction [lipopolysaccharide, E coli O55-B5 results in increased expression of IL1B protein]] (PMID 33774062)
- 1-propyl-8-(4-sulfophenyl)xanthine inhibits the reaction [Simvastatin inhibits the reaction [lipopolysaccharide, E coli O55-B5 results in increased activity of MPO protein]] (PMID 33774062)
- 1-propyl-8-(4-sulfophenyl)xanthine inhibits the reaction [Simvastatin inhibits the reaction [lipopolysaccharide, E coli O55-B5 results in increased expression of TNF protein]] (PMID 33774062)

Effects on cell and tissue processes:
- 1-propyl-8-(4-sulfophenyl)xanthine inhibits the reaction [Simvastatin inhibits the reaction [lipopolysaccharide, E coli O55-B5 results in increased inflammatory response]], in Lung (PMID 33774062)
